Protein: Cfl1 (cofilin 1, non-muscle)
Species: Mus musculus
Database: PhosphoSitePlus regulatory sites
Protein type: Cytoskeletal; Motility/polarity/chemotaxis; Nuclear receptor co-regulator
UniProt: P18760

Modified sites with a known effect (2):
- S3 phosphorylation: _____MAsGVAVSDG | function: activity, inhibited | process: neural plasticity; cell motility, induced; autophagy, altered; cell motility, inhibited; cytoskeletal reorganization | PMID 11294912; 19553453; 22172670; 29114038; 34272687; 35325397; 35487245; 36044862; 36434054; 38513669
- T25 phosphorylation: MKVRKSStPEEVKKR | domain Cofilin_ADF | function: activity, induced; protein stabilization; ubiquitination; intracellular localization | process: cytoskeletal reorganization | note: cofilin-1 phosphorylated on T25 can impair skeletal muscle conrtraction by modulating sarcomeric actin dynamics.; Alters sarcomeric organization inducing cardiac dysfunction | PMID 29878125; 34433058
